3-dehydro-bile acid Delta4,6-reductase
KEGG ortholog K07007
Symbol: baiN
EC: 1.3.1.114

[Pathways]
Secondary bile acid biosynthesis (map00121)

[Functional classification]
Enzymes > 1. Oxidoreductases > 1.3  Acting on the CH-CH group of donors > 1.3.1  With NAD+ or NADP+ as acceptor > 1.3.1.114  3-dehydro-bile acid Delta4,6-reductase

[Cross-references]
COG: COG2081

[References]
Harris SC et al. Identification of a gene encoding a flavoprotein involved in bile acid metabolism by the human gut bacterium Clostridium scindens ATCC 35704. Biochim Biophys Acta 1863:276-283 (2018) doi:10.1016/j.bbalip.2017.12.001
